Candidate Homo sapiens genes, from OCR of the figure and alias matching: TLR9, TLR7, UNC93B1

Caption: Nucleotides are sensed by TLRs in endolysosomes in order to allow for the efficient discrimination between pathogen-associated and self-derived nucleic acids. Viral genomes are protected by their capsids until they are released within the endolysosomal compartment, whereas extracellular self-derived nucleic acids are degraded by DNases before reaching endolysosomes. Endosomal TLR responses are also limited by controlling their intracellular trafficking. Endosomal TRLs associate with gp96, PRAT4A, and UNC93B1 in the ER. These chaperone proteins facilitate the transport of intracellular TLRs through the Golgi via the conventional secretory pathway to the endolysosome (denoted by ()). In some instances, however, full length TLRs may be trafficked to the plasma membrane (denoted by ()). These mislocalized TLRs cannot signal since they are not processed to their active form at the plasma membrane like they are in the endolysosomal compartment by proteases, such as cathepsins.
Paper: Deciphering the function of nucleic acid sensing TLRs one regulatory step at a time. Lorri R. Marek, et al. Front Biosci (Landmark Ed). ;16:2060-2068. PMC3947766, F1
Pathway figure: Deciphering the function of nucleic acid sensing TLRs one regulatory step at a time
